Relations of Homo sapiens 5-methoxyindole-3-acetic acid in Recon X, through Pathway Commons
These relations were computed from reaction records, so a cited paper may support only one of the underlying steps.

5-methoxyindole-3-acetic acid is produced from (5-hydroxyindol-3-yl)acetic acid [PMID 7989373, 8397829, 8574683]; S-adenosyl-L-methionine [PMID 7989373, 8397829, 8574683].